# hsa-miR-539-3p

Organism: Homo sapiens
Source: DIANA-TarBase

Experimentally supported targets (24):
- COG3 (component of oligomeric golgi complex 3)
- TMED10 (transmembrane p24 trafficking protein 10)
- TNFRSF21 (TNF receptor superfamily member 21)
- MAFB (MAF bZIP transcription factor B)
- IRF2BP2 (interferon regulatory factor 2 binding protein 2)
- ATP5MC2 (ATP synthase membrane subunit c locus 2)
- SAMD9 (sterile alpha motif domain containing 9)
- C22orf39 (chromosome 22 open reading frame 39)
- HEPACAM2 (HEPACAM family member 2)
- TMEM33 (transmembrane protein 33)
- CHD9 (chromodomain helicase DNA binding protein 9)
- SMG1 (SMG1 nonsense mediated mRNA decay associated PI3K related kinase)
- SLC25A5 (solute carrier family 25 member 5)
- MINDY3 (MINDY lysine 48 deubiquitinase 3)
- MOB1B (MOB kinase activator 1B)
- UGT8 (UDP glycosyltransferase 8)
- YWHAB (tyrosine 3-monooxygenase/tryptophan 5-monooxygenase activation protein beta)
- CLTC (clathrin heavy chain)
- PRKCE (protein kinase C epsilon)
- LPP (LIM domain containing preferred translocation partner in lipoma)
- UTRN (utrophin)
- SCAMP1 (secretory carrier membrane protein 1)
- N4BP2 (NEDD4 binding protein 2)
- PAFAH1B2 (platelet activating factor acetylhydrolase 1b catalytic subunit 2)
